3-keto-indole-3-butyryl-CoA (cpd28733) in ModelSEED biochemistry

formula C33H45N8O18P3S, charge 0, mass 966.743

Synonyms: 3-keto-indole-3-butyryl-coenzyme A

Formed in:
- 3-hydroxy-indole-3-butyryl-CoA <=> 2 H+ + 3-keto-indole-3-butyryl-CoA (rxn28499, EC 1.1.-.-)
Consumed in:
- CoA + 8 H+ + 3-keto-indole-3-butyryl-CoA <=> Acetyl-CoA + IAA-CoA (rxn28501, EC 2.3.1.-)